Tretinoin
Macaca mulatta, Comparative Toxicogenomics Database, MeSH D014212

Interactions in context:
- [Tretinoin co-treated with BDNF protein co-treated with NTF3 protein] results in decreased expression of MAP2 protein (PMID 16646665)
